isomitraphylline
Homo sapiens, Comparative Toxicogenomics Database, MeSH C509329

Effects on cell and tissue processes:
- isomitraphylline results in decreased cell population proliferation, in T-Lymphocytes, Cell Line, Tumor (PMID 16445836)
